5-(3'-Carboxy-3'-oxopropenyl)-4,6-dihydroxypicolinate (cpd02931) in ModelSEED biochemistry

formula C10H5NO7, charge -2, mass 251.0; SMILES O=C(O)C(=O)/C=C/c1c([O-])cc(C(=O)O)nc1[O-]; InChIKey ATWKTZAAIUROID-OWOJBTEDSA-L

Synonyms: 5-(3-Carboxy-3-oxopropenyl)-4,6-dihydroxypyridine-2-carboxylate; 5-(3-carboxy-3-oxopropenyl)-4,6-dihydroxypyridine-2-carboxylate

KEGG C05641; MetaCyc CPD-156

Formed in:
- O2 + 7,8-Dihydroxykynurenate => H+ + 5-(3'-Carboxy-3'-oxopropenyl)-4,6-dihydroxypicolinate (rxn02329, EC 1.13.11.10)
- 5-(3'-Carboxy-3'-oxopropyl)-4,6-dihydroxypicolinate + Acceptor <=> 5-(3'-Carboxy-3'-oxopropenyl)-4,6-dihydroxypicolinate + Donor-H2 (rxn59880)
Consumed in:
- NADPH + 5-(3'-Carboxy-3'-oxopropenyl)-4,6-dihydroxypicolinate => NADP + 5-(3'-Carboxy-3'-oxopropyl)-4,6-dihydroxypicolinate (rxn03361, EC 1.3.1.-)